Pathway: alpha-ribazole biosynthesis
Organism: Parabacteroides distasonis (strain ATCC 8503 / DSM 20701 / CIP 104284 / JCM 5825 / NCTC 11152)

Class: Nucleoside biosynthesis

Sub-pathway: alpha-ribazole from 5,6-dimethylbenzimidazole
Step 1 of 2: Nicotinate-nucleotide--dimethylbenzimidazole phosphoribosyltransferase, gene cobT (BDI_3956), UniProt A6LIW6, EC 2.4.2.21
  5,6-dimethylbenzimidazole + nicotinate beta-D-ribonucleotide = alpha-ribazole 5'-phosphate + nicotinate + H(+) [RHEA:11196]
  Evidence for the pathway: by sequence model
